Pathway: lipoprotein biosynthesis (signal peptide cleavage)
Organism: Paraburkholderia phymatum (strain DSM 17167 / CIP 108236 / LMG 21445 / STM815) (Burkholderia phymatum)

Class: Protein modification

Member: Lipoprotein signal peptidase, gene lspA (Bphy_0573), UniProt B2JDY8, EC 3.4.23.36
  Release of signal peptides from bacterial membrane prolipoproteins. Hydrolyzes -Xaa-Yaa-Zaa-|-(S,diacylglyceryl)Cys-, in which Xaa is hydrophobic (preferably Leu), and Yaa (Ala or Ser) and Zaa (Gly or Ala) have small, neutral side chains.
  Location: Cell inner membrane; Multi-pass membrane protein
  Evidence for the pathway: by sequence model
